Caption: Proposed biosynthetic pathway of asperpyrone-type bis-naphtho-γ-pyrones in Aspergillus niger [].
Paper: Bis-naphtho-γ-pyrones from Fungi and Their Bioactivities. Shiqiong Lu, et al. Molecules. 2014 Jun;19(6):7169-7188. PMC6270783, SF1
Pathway figure: Proposed biosynthetic pathway of asperpyrone-type bis-naphtho-Gamma-pyrones in Aspergillus niger
